Text mining of the figure suggests these Homo sapiens genes: EGFR, PTEN, INPP4B, PI3, KRAS, NF1, DUSP4, MTOR, TP53, ATR, ATM, BRCA1, CDC25A, CDC25B, CDC25C, BRCA2

Caption: TNBC: The current and upcoming therapeutic strategies targeting the mutant proteins or pathways to enable tailored-therapeutics. Therapeutics target at genetic alterations include defects in DNA damage repair, TP53 mutations, activation of PI3K pathway, EGFR amplification/mutations, activation of RAF-MEK signaling, and Rb loss. These genetic alterations were summarized in the white boxes of the diagram. Potential therapeutic strategies were depicted in red boxes
Paper: Therapeutic landscape in mutational triple negative breast cancer. Yaqin Shi, et al. Mol Cancer. 2018;17:99. PMC6046102, F1
Pathway figure: TNBC: The current and upcoming therapeutic strategies targeting the mutant proteins or pathways to enable tailored-therapeutics
